Pathway: glycerophospholipid metabolism
Organism: Nitratiruptor sp. (strain SB155-2)

Class: Membrane lipid metabolism

Member: Glycerol-3-phosphate dehydrogenase [NAD(P)+], gene gpsA (NIS_0859), UniProt A6Q3B2, EC 1.1.1.94
  dihydroxyacetone phosphate + NADH + H(+) => sn-glycerol 3-phosphate + NAD(+) [RHEA:11092]
  dihydroxyacetone phosphate + NADPH + H(+) => sn-glycerol 3-phosphate + NADP(+) [RHEA:11096]
  Location: Cytoplasm
  Function: Catalyzes the reduction of the glycolytic intermediate dihydroxyacetone phosphate (DHAP) to sn-glycerol 3-phosphate (G3P), the key precursor for phospholipid synthesis.
  Evidence for the pathway: by sequence model
